Redox metabolism

Organism: Neospora caninum Liverpool
Source: Library of Apicomplexan Metabolic Pathways (LAMP)

Enzymes:
- Peroxiredoxin; EC Number: 1.11.1.15; Gene id: NCLIV_014020
- Peroxiredoxin; EC Number: 1.11.1.15; Gene id: NCLIV_030930
- Peroxiredoxin; EC Number: 1.11.1.15; Gene id: NCLIV_053640
- Peroxiredoxin; EC Number: 1.11.1.15; Gene id: NCLIV_062630
- Catalase; EC Number: 1.11.1.6; Gene id: NCLIV_032240
- Glutathione peroxidase; EC Number: 1.11.1.9; Gene id: NCLIV_048080
- Superoxide dismutase (Mn); EC Number: 1.15.1.1; Gene id: NCLIV_058710
- Superoxide dismutase (Fe); EC Number: 1.15.1.1; Gene id: NCLIV_058810
- Superoxide dismutase (Fe); EC Number: 1.15.1.1; Gene id: NCLIV_058830
- Ribonucleotide reductase; EC Number: 1.17.4.1; Gene id: NCLIV_001550
- Ribonucleotide reductase; EC Number: 1.17.4.1; Gene id: NCLIV_052980
- Glutathione reductase; EC Number: 1.8.1.7; Gene id: NCLIV_061350
- Glutathione reductase; EC Number: 1.8.1.7; Gene id: NCLIV_063590
- Thioredoxin reductase; EC Number: 1.8.1.9; Gene id: NCLIV_053860
- Glutathione S-transferase; EC Number: 2.5.1.18; Gene id: NCLIV_014500
- gamma-glutamylcysteine synthetase; EC Number: 6.3.2.2; Gene id: NCLIV_032550
- Glutathione synthase; EC Number: 6.3.2.3; Gene id: NCLIV_046200
- Thioredoxin; EC Number: none; Gene id: NCLIV_000840
- Glutaredoxin; EC Number: none; Gene id: NCLIV_015460
- Thioredoxin; EC Number: none; Gene id: NCLIV_032390
- Thioredoxin; EC Number: none; Gene id: NCLIV_036500
- Thioredoxin; EC Number: none; Gene id: NCLIV_036510
- Glutaredoxin; EC Number: none; Gene id: NCLIV_037620
- Glutaredoxin; EC Number: none; Gene id: NCLIV_038390
- Thioredoxin; EC Number: none; Gene id: NCLIV_039420
- Thioredoxin; EC Number: none; Gene id: NCLIV_041550
- Thioredoxin; EC Number: none; Gene id: NCLIV_042480
- Thioredoxin; EC Number: none; Gene id: NCLIV_043210
- MRP and/or GSSG pumps; EC Number: none; Gene id: NCLIV_044060
- Glutaredoxin; EC Number: none; Gene id: NCLIV_045900
- Glutaredoxin; EC Number: none; Gene id: NCLIV_045930
- Thioredoxin; EC Number: none; Gene id: NCLIV_047040
- Thioredoxin; EC Number: none; Gene id: NCLIV_059730
- Thioredoxin; EC Number: none; Gene id: NCLIV_060690
- Glutaredoxin; EC Number: none; Gene id: NCLIV_065200

Redox metabolism pathway of Coccidians, Toxoplasma gondii and Neospora caninum is similar to the redox metabolism pathway of Plasmodium falciparum in MPMP. This pathway shows the series of oxidation/reduction activities involved in removal of oxidative radicals such as superoxide anions, hydrogen peroxide and other toxic nucleophiles produced from different metabolic reactions. These reactive oxygen species cause oxidative damage to DNA, lipids and proteins. There are several antioxidant systems present in cells to protect them from these damages. This includes enzymes such as superoxide dismutase which reduces superoxide anion to H2O2 and catalase which reduces H2O2 to water and oxygen. The enzyme peroxiredoxin also reduces H2O2. The oxidised peroxiredoxin can be reduced back by thiols such as glutathione and thioredoxin. The glutathione system consists of glutathione and the enzymes glutathione peroxidase, glutathione reductase and glutathione S-transferase [1]. Glutathione is a tripeptide of glutamine-cysteine-glycine and synthesised de novo in two reactions steps. This glutathione synthesis is also included in this pathway. Glutathione peroxidase and glutathione S-transferase catalyse reduction of oxidative radicals by oxidising glutathione. Glutathione can be reduced back by glutathione reductase [1]. Another redox protein thioredoxin is important in reduction of ribonucleotides to deoxyribonucleotides and its partner thioredoxin reductase catalyses reduction of oxidised thioredoxin using NADPH as electron donor.
